Combining histone deacetylase inhibitors with MDA-7/IL-24 enhances killing of renal carcinoma cells
Combining histone deacetylase inhibitors with MDA-7/IL-24 enhances killing of renal carcinoma cells. Hossein A Hamed, et al. Cancer Biol Ther. 2013 Nov 1;14(11):1039-1049. PMC3925659, F8

Figure 8. MDA-7 promotes MDA-7 synthesis in Tumor A that when released into the vasculature can act upon distant tumor cells in Tumor B to induce more MDA-7 that results in tumor cell death. MDA-7 as a single agent acts to suppress MCL-1 levels and increase ROS levels that contributes to cell killing MDA-7 combined with HDAC inhibitors promotes: more ER stress signaling resulting in less MCL-1; more ROS, Ca2+, and ceramide production resulting in more mitochondrial dysfunction and death receptor activation; increased expression of CD95 and FAS-L resulting in more extrinsic pathway death signaling.
